S-adenosyl-L-methionine biosynthesis in Staphylococcus aureus (strain NCTC 8325 / PS 47)

Class: Amino-acid biosynthesis

Sub-pathway: S-adenosyl-L-methionine from L-methionine
Step 1 of 1: S-adenosylmethionine synthase, gene metK (SAOUHSC_01909), UniProt Q2G1W4, EC 2.5.1.6
  L-methionine + ATP + H2O = S-adenosyl-L-methionine + phosphate + diphosphate [RHEA:21080]
  Cofactors: Mg(2+), K(+)
  Location: Cytoplasm
  Function: Catalyzes the formation of S-adenosylmethionine (AdoMet) from methionine and ATP. The overall synthetic reaction is composed of two sequential steps, AdoMet formation and the subsequent tripolyphosphate hydrolysis which occurs prior to release of AdoMet from the enzyme.
  Evidence for the pathway: by sequence model
